C3orf36
Organism: Homo sapiens
Identifier: Q3SXR2

Regulation collected from pathway and interaction resources:
1. E2F4 (Transcription factor E2F4) regulates transcription of C3orf36 [HTRIdb; PMID 17531812]

Intercellular roles and location: intracellular